Organism: Homo sapiens
EC: 2.7.8.-, 3.1.4.62
Location: Membrane; Multi-pass membrane protein (Potential)
General function: Involved in sphingomyelin biosynthetic process
Domains: SAM_1 (PF00536)

## Associated metabolites
SM(d18:1/18:0); LysoSM(d18:1); SM(d18:0/16:0); SM(d18:1/16:0); SM(d16:1/24:1(15Z)); SM(d17:1/24:0); SM(d17:1/24:1(15Z)); SM(d18:1/24:0); SM(d18:1/26:0); SM(d19:1/24:1(15Z)); LysoSM(d18:0); SM(d18:0/12:0); SM(d18:0/14:0); SM(d18:0/18:0); SM(d18:0/18:1(11Z)); SM(d18:0/18:1(9Z)); SM(d18:0/20:0); SM(d18:0/22:0); SM(d18:0/22:1(13Z)); SM(d18:0/23:0); SM(d18:0/24:0); SM(d18:0/24:1(15Z)); SM(d18:1/12:0); SM(d18:1/14:0); SM(d18:1/18:1(11Z)); SM(d18:1/18:1(9Z)); SM(d18:1/20:0); SM(d18:1/22:0); SM(d18:1/22:1(13Z)); SM(d18:1/23:0); SM(d18:1/24:1(15Z)); SM(d18:1/26:1(17Z)); SM(d18:0/14:1(9Z)(OH)); SM(d18:0/16:1(9Z)(OH)); SM(d18:0/16:1(9Z)); SM(d18:0/20:2(11Z,14Z)); SM(d18:0/22:1(13Z)(OH)); SM(d18:0/22:2(13Z,16Z)(OH)); SM(d18:0/22:3(10Z,13Z,16Z)); SM(d18:0/24:1(15Z)(OH))

## References
PMID 14702039, PMID 15489334, PMID 15164054, PMID 14685263

Protein: Sphingomyelin synthase-related protein 1 (gene SAMD8, UniProt Q96LT4, HMDBP10983, locus 10q22.2); also called SAM domain-containing protein 8, SMSr, Sterile alpha motif domain-containing protein 8